# LARP1-PABPC1-RYDEN complex

Organism: Homo sapiens
Source: CORUM
Cell line: HepG2 cells
Purification: anti tag coimmunoprecipitation
Reference: PMID 26735137

Subunits (3):
- LARP1 (La ribonucleoprotein 1, translational regulator): La-related protein 1
- PABPC1 (poly(A) binding protein cytoplasmic 1): Polyadenylate-binding protein 1
- SHFL (shiftless antiviral inhibitor of ribosomal frameshifting): Shiftless antiviral inhibitor of ribosomal frameshifting protein

Functions: defense response to virus
Disease: RYDEN is a interferon-stimulated cellular inhibitor against replication of dengue virus and other viruses. This inhibition is achieved by forming a protein complex with LARP1 and PABPC1.
